Proliferating Cell Nuclear Antigen
Rattus norvegicus, Comparative Toxicogenomics Database, MeSH D018809

Interactions in context:
- Proliferating Cell Nuclear Antigen inhibits the reaction [Diethylnitrosamine results in increased expression of MKI67 protein] (PMID 24012840)
- Proliferating Cell Nuclear Antigen inhibits the reaction [Diethylnitrosamine results in increased expression of PCNA protein] (PMID 24012840)
